MNXR187722: reaction in the MetaNetX namespace

Reaction: cytoglobosin D + Reduced flavin + O2 = 20-dihydro-chaetoglobosin A + Flavin + H2O
Not balanced or not checked.
Compounds:
- cytoglobosin D (MNXM1100892; metacycM:CPD-17429), C32H38N2O4, charge 0, SMILES CC1=C[C@@H]2/C=C/C[C@H](C)/C=C(\C)[C@@H](O)[C@@H](O)/C=C/C(=O)[C@]23C(=O)N[C@@H](CC2=CNC4=CC=CC=C24)[C@@H]3[C@@H]1C
- Reduced flavin (MNXM728242; seedM:cpd21035), C12H11N4O2*, charge 0, SMILES [*]N1C2=CC(C)=C(C)C=C2NC2C(=O)NC(=O)N=C21
- O2 (MNXM735438; chebi:15379), O2, charge 0, SMILES O=O
- 20-dihydro-chaetoglobosin A (MNXM1104975; metacycM:CPD-17432), C32H38N2O5, charge 0, SMILES C/C1=C\[C@@H](C)C/C=C/[C@H]2[C@@H]3O[C@]3(C)[C@@H](C)[C@H]3[C@H](CC4=CNC5=CC=CC=C45)NC(=O)[C@]32C(=O)/C=C/[C@H](O)[C@@H]1O
- Flavin (MNXM729101; seedM:cpd11630), C12H9N4O2*, charge 0, SMILES [*]N1C2=CC(C)=C(C)C=C2N=C2C(=O)NC(=O)N=C21
- H2O (WATER; mnx:WATER), H2O, charge 0, SMILES [H]O[H]

The same reaction in each source database:
- ModelSEED rxn47925: O2 + Reduced flavin + cytoglobosin D = H2O + H+ + Flavin + 20-dihydro-chaetoglobosin A
